CSF2RA: innate immunity interactions
Curated in InnateDB. Organism: Homo sapiens.

CSF2RA interacts with CSF2 (physical association; CSF2 rna). experimental interaction detection, PMID 2555171; biochemical, PMID 7957082; saturation binding, fibroblast, kidney, PMID 10572088
CSF2RA physically interacts with CHUK (physical interaction). coimmunoprecipitation, endothelial cell, umbilical vein endothelial cell line, PMID 12637324
Complex of 3 interactors (physical association; CSF2 rna). x-ray crystallography, PMID 18692472; saturation binding, myeloblast, promyelocytic leukemia cell line, PMID 10572088
Complex of 5 interactors (physical association; CSF2RB dna). anti bait coimmunoprecipitation, eosinophil, peripheral blood, PMID 18322230
Complex of 6 interactors (physical association). anti bait coimmunoprecipitation, eosinophil, PMID 21525390
IKBKB interacts with CSF2RA (physical association). two hybrid, PMID 17952117; proximity ligation assay, PMID 25241761
IKBKB physically interacts with CSF2RA (physical interaction). two hybrid, PMID 12637324; coimmunoprecipitation, endothelial cell, umbilical vein endothelial cell line, PMID 12637324; fluorescent resonance energy transfer, PMID 12637324; pull down, PMID 12637324
LCP1 interacts with CSF2RA (physical association). anti bait coimmunoprecipitation, eosinophil, PMID 21525390
SDC2 interacts with CSF2RA (physical association). affinity chromatography technology, PMID 10734053; coimmunoprecipitation, osteoblast cell line, PMID 10734053